CRK
Organism: Homo sapiens
Identifier: P46108
Protein name: Adapter molecule crk

Regulation collected from pathway and interaction resources:
1. ABL1 (Tyrosine-protein kinase ABL1) inhibits (majority of sources) or activates CRK [Adhesome, BioGRID, Cui2007, DOMINO, HINT, HPRD, HPRD-phos, IntAct, Li2012, Lit-BM-17, NetworKIN, PhosphoPoint, PhosphoSite, REACH, RLIMS-P, SIGNOR, SPIKE, Sparser, Wang, dbPTM, iPTMnet, phosphoELM; PMID 10592173, 11080615, 12384576, 17474147, 17515907, 18768933, 18835194, 19380743, 20697350, 24412932, 7926767, 9747873, 11380621, 11956190, 12097319, 12198159, 15696159, 18619508, 33961781, 8194526, 8875975, 8978305, 9480911, 9642287, 17016520, 20068231, 17570479, 9480991, 11314030, 12799422, 12955086, 16187300, 16522685, 21602891, 25381819, 16267043, 16919435, 19001122, 19426560, 21779437, 22848689, 23124138, 25860930, 31848320, 33801580, 7542925, 16713569, 20841568, 17081983, 19534553]
2. CBL (E3 ubiquitin-protein ligase CBL) acts on CRK [Adhesome, BioGRID, DIP, ELM, HINT, HPRD, IntAct, Li2012, Lit-BM-17, NetPath, SPIKE, Wang; PMID 10962563, 12393469, 15581361, 15581362, 18835194, 19380743, 20697350, 8524328, 8621483, 8626543, 8943292, 9013636, 9129019, 9178909, 9367879, 9461587, 9617486, 11792427, 33961781, 36720192, 8626404, 8683103, 8710377, 8662998, 25814554, 16289966, 9416834, 9988765, 16713569]
3. BCAR1 (Breast cancer anti-estrogen resistance protein 1) activates CRK [Adhesome, BioGRID, CA1, Cui2007, ELM, HINT, HPRD, InnateDB, IntAct, KEGG, Li2012, NetPath, SPIKE, Wang; PMID 10085298, 10329689, 10592173, 10747099, 10753828, 11278916, 11369773, 11839772, 12615911, 12799422, 14657239, 15492270, 15673687, 16267043, 17038317, 18835194, 19380743, 8070403, 8662907, 9581808, 9860979, 9920935, 8631823, 20627867, 10208419, 16413489, 12065577, 8943292]
4. EGFR (Epidermal growth factor receptor) inhibits (majority of sources) or activates CRK [BEL-Large-Corpus, CA1, Cui2007, DOMINO, HINT, HPRD, HPRD-phos, IntAct, KEGG, Li2012, Lit-BM-17, NetPath, PhosphoPoint, PhosphoSite, REACH, SIGNOR, SPIKE, Sparser, Wang, iPTMnet, phosphoELM; PMID 8662907, 16273093, 16729043, 22973453, 24658140, 25402006, 9642287, 11956190, 12198159, 17016520, 20068231, 8875975, 9480911, 31980649, 8194526, 9480991, 10595738, 9617486, 15212693, 17399949, 21602891, 26473374, 26656091]
5. RAPGEF1 (Rap guanine nucleotide exchange factor 1) activates CRK [Adhesome, DOMINO, HINT, HPRD, IntAct, KEGG, Lit-BM-17, NetPath, SPIKE, Wang; PMID 10592173, 17474147, 17515907, 18835194, 19380743, 20697350, 7512734, 8621483, 8943292, 9122199, 9560161, 9591773, 33961781, 36720192, 7531694, 9564038, 11870224, 12054111, 19001122]
6. ABL2 (Tyrosine-protein kinase ABL2) inhibits (majority of sources) or activates CRK [DOMINO, HINT, HPRD, HPRD-phos, IntAct, Lit-BM-17, PhosphoPoint, PhosphoSite, SIGNOR, SPIKE, Wang, iPTMnet, phosphoELM; PMID 17474147, 15886098, 33961781, 8194526, 11956190, 12198159, 17016520, 20068231, 8875975, 9480911, 9642287, 19380743, 25814554, 16713569]
7. DOCK1 (Dedicator of cytokinesis protein 1) activates CRK [Adhesome, BioGRID, DOMINO, HINT, HPRD, InnateDB, IntAct, Lit-BM-17, SPIKE, Wang; PMID 10559471, 10592173, 11369773, 12615911, 15673687, 17474147, 17515907, 8657152, 8662907, 9591773, 9808620, 33961781, 35044719]
8. IGF1R (Insulin-like growth factor 1 receptor) inhibits CRK [HINT, HPRD, HPRD-phos, PhosphoPoint, PhosphoSite, SIGNOR, SPIKE, Sparser, Wang, iPTMnet, phosphoELM; PMID 11956190, 12198159, 15522217, 8875975, 9480911, 9642287, 17016520, 20068231, 8194526, 9480991, 17145710]
9. PXN (Paxillin) activates CRK [Adhesome, BioGRID, CA1, Cui2007, ELM, HINT, HPRD, Li2012, SPIKE, Wang; PMID 10085298, 10329689, 10592173, 12198159, 12799422, 7525621, 7537852, 8662907, 27686861, 26656091, 16713569]
10. PTK2 (Focal adhesion kinase 1) activates CRK [Adhesome, HINT, HPRD, IntAct, KEGG, Lit-BM-17, PhosphoPoint, Wang; PMID 10085298, 12615911, 7561682, 11314030, 12370821, 7509446, 7529876, 25814554]
11. GAB1 (GRB2-associated-binding protein 1) activates CRK [Adhesome, Cui2007, HPRD, KEGG, Li2012, Lit-BM-17, SPIKE, Wang; PMID 10592173, 10618718, 11146548, 12138161, 19380743, 24728074, 16713569]
12. NEDD9 (Enhancer of filamentation 1) activates CRK [Adhesome, BioGRID, HPRD, NetPath, SPIKE, Wang; PMID 10592173, 20697350, 8879209, 9162067, 9295052, 9366405, 9497377]
13. PDGFRA (Platelet-derived growth factor receptor alpha) activates CRK [ELM, HINT, HPRD, IntAct, Lit-BM-17, PhosphoPoint, SIGNOR, SPIKE, SignaLink3, Wang; PMID 10733900, 27686861, 9546424, 25241761, 19426560, 16713569, 23331499]
14. MAP4K1 (Mitogen-activated protein kinase kinase kinase kinase 1) acts on CRK [DOMINO, HINT, HPRD, Lit-BM-17, NetPath, PhosphoPoint, SPIKE, Wang; PMID 17474147, 9788432, 9891069, 11432831, 11279207, 16713569]
15. PIK3R1 (Phosphatidylinositol 3-kinase regulatory subunit alpha) activates CRK [CancerCellMap, HPRD, Lit-BM-17, NetPath, SPIKE, Wang; PMID 12878163, 10962563, 11418612, 19380743, 25241761, 25814554]
16. ARHGAP32 (Rho GTPase-activating protein 32) activates CRK [Adhesome, HINT, SignaLink3, Wang; PMID 12454018, 12819203, 35044719, 12446789, 23331499]
17. CBLB (E3 ubiquitin-protein ligase CBL-B) inhibits CRK [CA1, Cui2007, HINT, IntAct, Lit-BM-17, Wang; PMID 12697763, 8626404, 33961781, 25814554, 19380743]
18. EPHA3 (Ephrin type-A receptor 3) activates CRK [HPRD, PhosphoPoint, SIGNOR, SPIKE, SignaLink3, Wang; PMID 11870224, 16713569, 18988627, 21071413, 23331499]
19. KIT (Mast/stem cell growth factor receptor Kit) acts on CRK [CancerCellMap, HINT, HPRD, InnateDB, Lit-BM-17, NetPath, PhosphoPoint, SPIKE, Wang; PMID 12878163, 9233773, 9092574, 24728074, 10477727]
20. MAPK8 (Mitogen-activated protein kinase 8) acts on CRK [Adhesome, HINT, HPRD, KEGG, Lit-BM-17, NetPath, PhosphoPoint, SPIKE; PMID 10592173, 11432831, 16982329, 25241761, 16713569]
21. PDGFRB (Platelet-derived growth factor receptor beta) activates CRK [ELM, HPRD, PhosphoPoint, SIGNOR, SPIKE, SignaLink3, Wang; PMID 10733900, 27686861, 19426560, 16713569, 23331499]
22. NTRK1 (High affinity nerve growth factor receptor) activates CRK [CA1, Cui2007, HPRD, PhosphoPoint, Wang; PMID 12446789, 8552402, 7509449, 7657647]
23. PAK1 (Serine/threonine-protein kinase PAK 1) acts on CRK [PhosphoSite, RLIMS-P, Sparser, iPTMnet; PMID 22848689, 24529727, 25956913, 33801580]
24. ZAP70 (Tyrosine-protein kinase ZAP-70) acts on CRK [HINT, HPRD, NetPath, PhosphoPoint, SPIKE, TCRcuration, Wang; PMID 10419455, 16339550, 16713569, 23109003]
25. BUB1 (Mitotic checkpoint serine/threonine-protein kinase BUB1) acts on CRK [HINT, HPRD, PhosphoPoint, SPIKE; PMID 35044719, 16189514, 16713569]
26. IRS1 (Insulin receptor substrate 1) activates CRK [Adhesome, HPRD, Wang; PMID 8621590, 8810325, 9837978]
27. MAP4K5 (Mitogen-activated protein kinase kinase kinase kinase 5) acts on CRK [HPRD, IntAct, PhosphoPoint, SPIKE; PMID 10648385, 9788432, 16713569]
28. RET (Proto-oncogene tyrosine-protein kinase receptor Ret) activates CRK [BioGRID, HPRD, Lit-BM-17, PhosphoPoint, Wang; PMID 9393871, 10208419, 25241761]
29. SRC (Proto-oncogene tyrosine-protein kinase Src) activates CRK [Adhesome, Lit-BM-17, Wang; PMID 10962563, 12615911, 23397142]
30. ABI1 (Abl interactor 1) acts on CRK [Adhesome, REACH; PMID 20598684, 26473374]
31. DOK4 (Docking protein 4) activates CRK [HPRD, SIGNOR, SignaLink3; PMID 12730241, 23331499]
32. DOK7 (Protein Dok-7) activates CRK [Lit-BM-17, SIGNOR; PMID 25814554, 20603078]
33. EPHB3 (Ephrin type-B receptor 3) activates CRK [HPRD, Li2012, PhosphoPoint, SPIKE, Wang; PMID 9674711, 16713569]
34. EPHB6 (Ephrin type-B receptor 6) acts on CRK [ELM, HPRD, PhosphoPoint; PMID 27686861, 11466354]
35. ERBB2 (Receptor tyrosine-protein kinase erbB-2) acts on CRK [DOMINO, HINT, PhosphoPoint, SPIKE; PMID 16273093, 22973453]
36. ERBB3 (Receptor tyrosine-protein kinase erbB-3) acts on CRK [DOMINO, HINT, PhosphoPoint, SPIKE; PMID 16273093, 22973453]
37. FGFR1 (Fibroblast growth factor receptor 1) acts on CRK [HPRD, Lit-BM-17, PhosphoPoint; PMID 10464310, 25241761]
38. INSR (Insulin receptor) acts on CRK [Adhesome, HPRD, Li2012, PhosphoPoint, SPIKE; PMID 15522217, 17145710]
39. PLSCR1 (Phospholipid scramblase 1) acts on CRK [HPRD, Li2012, SPIKE; PMID 16189514, 16713569]
40. PPIA (Peptidyl-prolyl cis-trans isomerase A) acts on CRK [DIP, HINT, IntAct, REACH, Sparser; PMID 26656091, 32321766]
41. PTK2B (Protein-tyrosine kinase 2-beta) activates CRK [Adhesome, Cui2007, HPRD, KEGG, PhosphoPoint, SPIKE, Wang; PMID 10329689, 16713569]
42. PTPN1 (Tyrosine-protein phosphatase non-receptor type 1) inhibits CRK [Adhesome, DEPOD, SPIKE, Wang; PMID 8940134, 12799422]
43. WEE1 (Wee1-like protein kinase) acts on CRK [HPRD, PhosphoPoint, SPIKE; PMID 11839808, 16713569]
44. BCR (Breakpoint cluster region protein) activates CRK [HPRD, Wang; PMID 8978305]
45. BMX (Cytoplasmic tyrosine-protein kinase BMX) activates CRK [DOMINO, SPIKE, Wang; PMID 17474147]
46. FLT1 (Vascular endothelial growth factor receptor 1) acts on CRK [HPRD, Li2012, PhosphoPoint, Wang; PMID 9722576]
47. FYN (Tyrosine-protein kinase Fyn) acts on CRK [Adhesome, HPRD, PhosphoPoint; PMID 9837978]
48. KDR (Vascular endothelial growth factor receptor 2) acts on CRK [HPRD, PhosphoPoint; PMID 15051508]
49. MAP2K6 (Dual specificity mitogen-activated protein kinase kinase 6) activates CRK [SIGNOR; PMID 8663074]
50. PIK3CA (Phosphatidylinositol 4,5-bisphosphate 3-kinase catalytic subunit alpha isoform) activates CRK [Adhesome, Wang; PMID 19380743]
51. RAC1 (Ras-related C3 botulinum toxin substrate 1) activates CRK [Adhesome, Wang; PMID 12874273]
52. Signalling regulators without a cited paper, each acts on CRK: A0A173G4P4 [iPTMnet]
53. Signalling regulators without a cited paper, each activates CRK: ANGPT1, BDNF, FGR, GDNF, GFRA1, IL2, ITGA1, ITGA10, ITGA11, ITGA2, ITGA2B, ITGA3, ITGA4, ITGA5, ITGA6, ITGA7, ITGA8, ITGA9, ITGAD, ITGAE, ITGAL, ITGAM, ITGAV, ITGAX, ITGB1, ITGB2, ITGB3, ITGB4, ITGB5, ITGB6, ITGB7, ITGB8, MAPK3, NEK2, NEK3, NGF, NTF3, NTF4, NTRK2, NTRK3, PDGFB, PRKCA, PRKCB, PRKCD, PRKCE, PRKCG, PRKCH, PRKCQ, RAP1B, RPS6KB1, SIK1, TEK [Wang]; CDK16, FGFR2, LIMK2, NIM1K, PIM2, RIPK2, RPS6KA2, STK33, TGFBR2 [PhosphoNetworks, Wang]; CSE1L, CSF1R [KEGG]; FCGR1A, FCGR2A, FCGR3A, FCGR3B [KEGG-MEDICUS]
54. AR (Androgen receptor) regulates transcription of CRK [HTRIdb; PMID 20610535]
55. hsa-miR-126 targets the mRNA of CRK [miR2Disease, miRTarBase; PMID 18602365, 19767772, 20619534, 24969300, 25027343]
56. hsa-miR-132 targets the mRNA of CRK [miRTarBase; PMID 23184980]
57. Phosphorylation at Ser41 by PAK1 [PhosphoSite, RLIMS-P, Sparser; PMID 22848689, 24529727, 25956913, 33801580]
58. Phosphorylation at Tyr221 by ABL1 [HPRD, KEA, Li2012, PhosphoSite, REACH, RLIMS-P, SIGNOR, Sparser, dbPTM, phosphoELM; PMID 11956190, 12198159, 17016520, 20068231, 8875975, 9480911, 9642287, 17570479, 8194526, 9480991, 11080615, 12955086, 16267043, 16919435, 18835194, 19001122, 19426560, 21602891, 21779437, 22848689, 23124138, 25860930, 31848320, 33801580, 7542925, 17081983, 19534553]; EGFR [BEL-Large-Corpus, HPRD, KEA, Li2012, PhosphoSite, REACH, SIGNOR, Sparser, phosphoELM; PMID 11956190, 12198159, 17016520, 20068231, 8875975, 9480911, 9642287, 8194526, 9480991, 15212693, 17399949, 21602891, 26656091]; IGF1R [HPRD, KEA, PhosphoSite, SIGNOR, Sparser, phosphoELM; PMID 11956190, 12198159, 17016520, 20068231, 8875975, 9480911, 9642287, 8194526, 9480991]; ABL2 [HPRD, KEA, PhosphoSite, SIGNOR, phosphoELM; PMID 11956190, 12198159, 17016520, 20068231, 8875975, 9480911, 9642287, 8194526, 15886098]
59. Phosphorylation at Tyr239 by ABL1 [PhosphoSite]
60. Phosphorylation at Tyr251 by ABL1 [PhosphoSite, RLIMS-P; PMID 21602891]
61. Binding partners, no direction known: ABAT [DOMINO, SPIKE; PMID 17474147]; AFF2 [DOMINO, SPIKE; PMID 17474147]; AGPAT4 [DOMINO, SPIKE; PMID 17474147]; AIRE [DOMINO, SPIKE; PMID 17474147]; AKAP6 [DOMINO, SPIKE; PMID 17474147]; APOL5 [DOMINO, SPIKE; PMID 17474147]; ARHGEF11 [DOMINO, SPIKE; PMID 17474147]; ASAP1 [DOMINO, HINT, IntAct, Lit-BM-17, SPIKE; PMID 17474147, 15719014, 33961781, 9819391, 19380743]; ASAP2 [Adhesome, DOMINO, SPIKE; PMID 17474147]; ASAP3 [Adhesome, HINT, IntAct; PMID 19380743, 26871637, 33961781]; ATXN1 [HPRD, IntAct, Lit-BM-17, SPIKE; PMID 16713569, 23275563, 32814053]; BICRA [DOMINO, HINT, IntAct, SPIKE; PMID 17474147, 35044719]; BRD4 [DOMINO, SPIKE; PMID 17474147]; CAST [DOMINO, SPIKE; PMID 17474147]; CBLC [CancerCellMap, HINT, HPRD, Lit-BM-17, NetPath, SPIKE, Wang; PMID 10362357, 10571044, 25814554, 16713569]; CD93 [DOMINO, SPIKE; PMID 17474147]; CDH11 [DOMINO, SPIKE; PMID 17474147]; CELSR2 [DOMINO, SPIKE; PMID 17474147]; CNTFR [DOMINO, SPIKE; PMID 17474147]; CNTNAP1 [DOMINO, SPIKE; PMID 17474147]; CRK [ELM, NetPath; PMID 27686861, 11097834, 12065577, 12878163, 8810325, 9642287]; CRKL [Adhesome, HPRD, SPIKE, Wang; PMID 9614078, 16713569]; CTTN [Adhesome, Wang; PMID 15263018]; DDX41 [DOMINO, SPIKE; PMID 17474147]; DKKL1 [DOMINO, SPIKE; PMID 17474147]; DLGAP1 [DOMINO, SPIKE; PMID 17474147]; DLGAP2 [DOMINO, SPIKE; PMID 17474147]; DLGAP3 [DOMINO, SPIKE; PMID 17474147]; DLGAP4 [DOMINO, SPIKE; PMID 17474147]; DLX4 [DOMINO, SPIKE; PMID 17474147]
62. Binding partners, no direction known: DNM2 [Adhesome, DOMINO, SPIKE; PMID 17474147]; DOCK3 [DOMINO, HINT, HPRD, SPIKE; PMID 17474147, 10854253, 16713569]; DOCK5 [HINT, IntAct; PMID 33961781, 35044719]; DOK2 [Lit-BM-17, Wang; PMID 25814554]; DPPA4 [HINT, HPRD, IntAct, SPIKE; PMID 26871637, 16189514, 16713569]; DTX1 [DOMINO, SPIKE; PMID 17474147]; DUSP15 [DOMINO, SPIKE; PMID 17474147]; EFS [DOMINO, HINT, Lit-BM-17, SPIKE; PMID 17474147, 8647432]; ELMO1 [Adhesome, Wang; PMID 0, 15700267]; EPB41L3 [DOMINO, SPIKE; PMID 17474147]; EPS15 [HINT, HPRD, Lit-BM-17, SPIKE; PMID 33961781, 7797522, 19380743, 16713569]; EXTL3 [DOMINO, SPIKE; PMID 17474147]; F2RL2 [DOMINO, SPIKE; PMID 17474147]; FANCA [DOMINO, SPIKE; PMID 17474147]; FASTK [DOMINO, SPIKE; PMID 17474147]; FCGR2B [DOMINO, SPIKE; PMID 17474147]; FCGR2C [DOMINO, SPIKE; PMID 17474147]; FLNA [Adhesome, DOMINO, Lit-BM-17, SPIKE; PMID 17474147, 25241761]; FLNB [DOMINO, SPIKE; PMID 17474147]; FLNC [DOMINO, SPIKE; PMID 17474147]; FRS2 [HPRD, KEGG, Wang; PMID 10092678, 12154000]; GABBR1 [DOMINO, SPIKE; PMID 17474147]; GAREM1 [HINT, IntAct, Lit-BM-17; PMID 35044719, 25814554]; GCFC2 [DOMINO, SPIKE; PMID 17474147]; GHR [DOMINO, SPIKE; PMID 17474147]; GP9 [DOMINO, SPIKE; PMID 17474147]; GRB2 [Adhesome, BioGRID, HINT, HPRD, Lit-BM-17, NetPath, SPIKE, Wang; PMID 10962563, 10970810, 19380743, 7926767, 8662907, 8810325, 16713569]; GRIN2D [DOMINO, SPIKE; PMID 17474147]; GRIP2 [DOMINO, SPIKE; PMID 17474147]; HEXA [DOMINO, SPIKE; PMID 17474147]
63. Binding partners, no direction known: HNRNPR [DOMINO, SPIKE; PMID 17474147]; ID4 [DOMINO, SPIKE; PMID 17474147]; IRS4 [BioGRID, HINT, HPRD, SPIKE; PMID 11316748, 9614078, 16713569]; ISG20L2 [DOMINO, SPIKE; PMID 17474147]; KHDRBS1 [HINT, SPIKE; PMID 11278465, 1545818, 7537265, 17145710]; KIF22 [DOMINO, SPIKE; PMID 17474147]; KMT2B [DOMINO, SPIKE; PMID 17474147]; LIG3 [DOMINO, SPIKE; PMID 17474147]; MEPE [DOMINO, SPIKE; PMID 17474147]; MYO18B [DOMINO, SPIKE; PMID 17474147]; NFASC [DOMINO, SPIKE; PMID 17474147]; NKX2-1 [DOMINO, SPIKE; PMID 17474147]; NR5A1 [DOMINO, SPIKE; PMID 17474147]; NXPH3 [DOMINO, SPIKE; PMID 17474147]; OGN [DOMINO, SPIKE; PMID 17474147]; OPTC [DOMINO, SPIKE; PMID 17474147]; PAX7 [DOMINO, SPIKE; PMID 17474147]; PCDHA1 [DOMINO, SPIKE; PMID 17474147]; PCDHA10 [DOMINO, SPIKE; PMID 17474147]; PCDHA11 [DOMINO, SPIKE; PMID 17474147]; PCDHA12 [DOMINO, SPIKE; PMID 17474147]; PCDHA2 [DOMINO, SPIKE; PMID 17474147]; PCDHA3 [DOMINO, SPIKE; PMID 17474147]; PCDHA5 [DOMINO, SPIKE; PMID 17474147]; PCDHA6 [DOMINO, SPIKE; PMID 17474147]; PCDHA7 [DOMINO, SPIKE; PMID 17474147]; PCDHA8 [DOMINO, SPIKE; PMID 17474147]; PCDHA9 [DOMINO, SPIKE; PMID 17474147]; PDIA2 [DOMINO, SPIKE; PMID 17474147]; PEAK1 [Adhesome, HINT; PMID 19380743, 20534451, 33961781]
64. Binding partners, no direction known: PHACTR2 [DOMINO, SPIKE; PMID 17474147]; PNMA2 [DOMINO, SPIKE; PMID 17474147]; PPFIBP2 [HINT, IntAct; PMID 26871637, 33961781, 19447967]; PRICKLE3 [DOMINO, SPIKE; PMID 17474147]; PRX [DOMINO, SPIKE; PMID 17474147]; PSMC6 [HINT, HPRD, HuRI, IntAct, SPIKE; PMID 26871637, 16189514, 32296183, 16713569]; PTPN11 [Adhesome, Wang; PMID 19380743, 9344843]; PTPN4 [HINT, InnateDB, Lit-BM-17; PMID 23666597, 21988832]; RAG1 [DOMINO, SPIKE; PMID 17474147]; REPS1 [CA1, Cui2007, HPRD, NetPath, Wang; PMID 9395447]; RGS20 [DOMINO, SPIKE; PMID 17474147]; RGS7 [DOMINO, SPIKE; PMID 17474147]; RIN3 [DOMINO, Lit-BM-17, SPIKE; PMID 17474147, 25814554]; RPP38 [DOMINO, SPIKE; PMID 17474147]; RRAS [DOMINO, SPIKE; PMID 17474147]; SH3BP1 [HPRD, SPIKE; PMID 1379745, 16713569]; SHANK2 [DOMINO, SPIKE; PMID 17474147]; SHANK3 [DOMINO, SPIKE; PMID 17474147]; SHB [HPRD, SPIKE; PMID 10964504, 16713569]; SHC1 [Adhesome, CA1, Cui2007, HPRD, Lit-BM-17, Wang; PMID 19380743, 8662907, 9344843, 9617486, 8035825, 9461587, 9837978, 23397142]; SNX17 [DOMINO, SPIKE; PMID 17474147]; SNX3 [DOMINO, SPIKE; PMID 17474147]; SNX7 [DOMINO, SPIKE; PMID 17474147]; SOCS1 [HINT, Lit-BM-17; PMID 10022833, 25814554]; SOS1 [Adhesome, CancerCellMap, DOMINO, HINT, HPRD, IntAct, Lit-BM-17, NetPath, SPIKE, Wang; PMID 17474147, 19380743, 8810325, 8943292, 9591773, 33961781, 25241761]; SOS2 [DOMINO, HINT, IntAct, Lit-BM-17, SPIKE; PMID 17474147, 33961781, 19380743]; SP1 [DOMINO, SPIKE; PMID 17474147]; SPEN [DOMINO, HINT, IntAct, SPIKE; PMID 17474147, 35044719]; SPRR2A [Lit-BM-17, SPIKE; PMID 18155796]; STAT5A [HPRD, NetPath, SPIKE; PMID 11097834]
65. Binding partners, no direction known: STAT5B [HPRD, NetPath; PMID 10720694, 11097834, 9845531]; SUV39H2 [DOMINO, SPIKE; PMID 17474147]; SYN1 [HPRD, SPIKE; PMID 10899172, 16713569]; TAL1 [DOMINO, SPIKE; PMID 17474147]; TGOLN2 [DOMINO, SPIKE; PMID 17474147]; THOC2 [DOMINO, SPIKE; PMID 17474147]; TP53BP2 [DOMINO, HINT, SPIKE; PMID 17474147, 26871637]; TPX2 [DOMINO, SPIKE; PMID 17474147]; TRIM39 [DOMINO, SPIKE; PMID 17474147]; USP53 [HINT, HuRI, IntAct; PMID 26871637, 27107012, 32296183]; VAV1 [Adhesome, HPRD, NetPath, SPIKE, Wang; PMID 8621483]; XPO1 [HPRD, SPIKE; PMID 11839808, 16713569]

Intercellular roles and location: intracellular, intracellular intercellular related, plasma membrane
SIGNOR pathways: SAPK/JNK Signaling
NetPath pathways: B cell receptor (BCR); Epidermal growth factor receptor (EGFR); Gastrin; Interleukin-2 (IL-2); Interleukin-3 (IL-3); Kit Receptor; T Cell Receptor (TCR); Transforming growth factor beta (TGF-beta) receptor
SignaLink pathways: Innate immune pathways; Receptor tyrosine kinase; T-cell receptor